Relations of Homo sapiens ELF4 in PhosphoSitePlus, through Pathway Commons

ELF4 has its phosphorylation controlled by CDK2 [PMID 16581786, 18452278, 18669648, 19690332, 20068231, 21712546 and 4 more]; HIPK2 [PMID 30890658]; MAPK8 [PMID 16581786, 21465527, 23186163, 23749302, 24719451, 25081543 and 2 more].